acetyl-CoA:choline O-acetyltransferase
KEGG reaction R01023

## Equation
Acetyl-CoA + Choline <=> CoA + Acetylcholine

## Compounds
  CoA (C00010, C21H36N7O16P3S)
  Acetyl-CoA (C00024, C23H38N7O17P3S)
  Choline (C00114, C5H14NO)
  Acetylcholine (C01996, C7H16NO2)

## Substrate-product pairs
  CoA / Acetyl-CoA (RC00004)
  Choline / Acetylcholine (RC00041)

## Pathways
  Glycerophospholipid metabolism (map00564)

## Enzymes
  choline O-acetyltransferase (EC 2.3.1.6)

## Orthologs
  choline O-acetyltransferase (CHAT, K00623): human CHAT

## Cross-references
  RHEA: 18824
